NEK2
Organism: Homo sapiens

Complexes listed under this subunit:
- NEK2-NEK11 complex: NEK2, NEK11 [CORUM, Compleat; PMID 15161910]